Reaction: H+ + NADPH + O2 + Cholesterol <-> H2O + NADP+ + Cholesterol-5beta,6beta-epoxide (SABIO-RK)